trehalose degradation II (trehalase)

Organism: Arabidopsis thaliana
Source: AraCyc 15.0

Identifier: PWY0-1182
Pathway class: Trehalose Degradation
Linked pathways: β-D-glucose 6-phosphate -> glycolysis I (from glucose 6-phosphate); α,α-trehalose -> trehalose biosynthesis I
Evidence: experimental
References: PMID 11161063, 15667325, 9008394, 12118885

Summary:
General information:

Until recently, the existence of α,α-trehalose (a disaccharide widespread among microorganisms and invertebrates and involved in stress protection, particularly with regard to desiccation, freezing, and heat stress), in vascular plants was under debate. However, trehalose has since been shown to be present in Arabidopsis [PMID 11161063, 11520870].

Trehalase, the enzyme activity that hydrolyses α,α-trehalose, is present in all organs of higher plants, with the highest activities in flowers. In Arabidopsis, trehalase activity is present in multiple tissues and it is particularly high in flowers [PMID 11161063]. In Arabidopsis, the formation of Clubroot, a disease characterized by stunted growth and by gall formation in the root system of infected plants, resulted in a strong increase in trehalase activity in the roots (including the hypocotyls) [PMID 12118885].

Steps:
1. α,α-trehalose + H2O => β-D-glucopyranose + α-D-glucopyranose (EC 3.2.1.28; TREHALA-RXN)
   enzyme: trehalase, encoded by TRE1 (AT4G24040.1); located in plasma membrane (sensu Viridiplantae); evidence: computational, experimental, PMID 11161063
2. D-glucopyranose + ATP => D-glucopyranose 6-phosphate + ADP + H+ (EC 2.7.1.1, 2.7.1.2; GLUCOKIN-RXN)
   enzyme: AT4G29130.1, encoded by HXK1 (AT4G29130.1); evidence: computational
   enzyme: hexokinase, encoded by HXK1 (AT4G29130.1); evidence: computational, experimental, PMID 10402427
   enzyme: hexokinase, encoded by HXK2 (AT2G19860.1); evidence: computational, experimental, PMID 9014361
   enzyme: hexokinase, encoded by HXK2 (AT2G19860.1); evidence: experimental, PMID 11851922
   enzyme: glucokinase//fructokinase, encoded by AT1G47840.1; evidence: experimental, PMID 18481082
   enzyme: AT2G19860.1, encoded by HXK2 (AT2G19860.1); evidence: computational
   enzyme: hexokinase, encoded by HXK1 (AT4G29130.1); Km α-D-glucopyranose 44 µM; evidence: computational, experimental, PMID 9014361, 10402427
   enzyme: glucokinase, encoded by AT4G37840.1, AT1G50460.1, AT3G20040.1; evidence: experimental, PMID 18481082
   enzyme: hexokinase, encoded by HXK1 (AT4G29130.1); evidence: computational, experimental, PMID 11851922, 10402427
   enzyme: hexokinase, encoded by HXK2 (AT2G19860.1); evidence: experimental, PMID 9014361

Genes (7): TRE1, HXK1, HXK2, HXK3, HKL3, HKL1, ATHXK4
